Relations of Homo sapiens BCHE in PANTHER, through Pathway Commons
Pathway Commons derived these pairs by rule from the database's reactions. Any PMIDs belong to those reactions, and may not test the pair.

BCHE catalyses a step that follows the step catalysed by SNAP23; SNAP25 [PMID 1748670, 11053835, 12519779, 16990140, 17478680, 17891149 and 1 more]; SNAP29; STX11; STX16; STX19; STX1A [PMID 1748670, 11053835, 12519779, 16990140, 17478680, 17891149 and 1 more]; STX1B; STX4; VAMP1; VAMP2 [PMID 1748670, 11053835, 12519779, 16990140, 17478680, 17891149 and 1 more]; VAMP3; VAMP8.